Glucosamine-6-phosphate isomerase 2 (gene GNPDA2, UniProt Q17QL1, BMDBP00937)

Organism: Bos taurus
Type: enzyme
EC: 3.5.99.6
General function: Carbohydrate transport and metabolism

Associated metabolites
Glucosamine 6-phosphate